Pathway figure: Design of disease network based on mRNA expression analysis and effects of cytokines, chemokines and growth factors described in the literature
Paper: Design and validation of a disease network of inflammatory processes in the NSG-UC mouse model. Henrika Jodeleit, et al. J Transl Med. 2017;15:265. PMC5745765, Fig. 5
Candidate Homo sapiens genes, from OCR of the figure and alias matching: IFNG, IL33, TSLP, CD1A, TGFB1, HGF

Caption: Design of disease network based on mRNA expression analysis and effects of cytokines, chemokines and growth factors described in the literature. Activation of proinflammatory pathway by IL-17c
